# CaMK2A (calcium/calmodulin dependent protein kinase II alpha)

Organism: Homo sapiens
Source: iPTMnet

Substrates (phosphorylation sites) (1):
- FOXO3 (forkhead box O3): S299 (UniProt); PMID 23186163
